Amino Acids (Homoserine, Threonine) in Methanothermobacter marburgensis str. Marburg
Subsystem of Casini2022 - Methanothermobacter marburgensis Marburg (BioModels MODEL2211290003), a genome-scale metabolic model of Methanothermobacter marburgensis str. Marburg. It holds 2 reactions and 2 genes.

1. Hom: Homoserine dehydrogenase NADH irreversible, EC 1.1.1.3
   L-Aspartate 4-semialdehyde + Intracellular proton, H+_c + NADH -> L-Homoserine + NAD+  (cytosol)
   Genes: ISG34_04035 or ISG34_07985
   KEGG R01773

2. Hom: Homoserine dehydrogenase NADPH irreversible, EC 1.1.1.3
   L-Aspartate 4-semialdehyde + Intracellular proton, H+_c + NADPH -> L-Homoserine + NADP+, coenzyme II  (cytosol)
   Genes: ISG34_04035 or ISG34_07985
   KEGG R01775

Genes: ISG34_04035, ISG34_07985